Pathway figure: Regulatory network of ginsenosides in macrophage
Paper: Functional roles and mechanisms of ginsenosides from Panax ginseng in atherosclerosis. Qianqian Xue, et al. J Ginseng Res. 2021 Jan;45(1):22-31. PMC7790891, F2
Text mining of the figure suggests these Homo sapiens genes: RB1, MTOR, CRP

Caption: The regulatory network of ginsenosides in macrophage. (1) Ginsenoside Rg1 (Rg1) activates autophagy in macrophages in serum-deficient environment through the AMPK/mTOR pathway, which suppresses apoptosis and improves the stability of late atherosclerotic plaques. (2) Ginsenoside Rd (Rd) suppresses the formation of foam cells by inhibiting calcium influx and reducing the uptake of Ox-LDLmacrophages. (3) Ginsenoside Rg3 (Rg3) promotes macrophages polarization to M2 by targeting PPARγ and inhibits nuclear transcription of NF-κB, which suppresses macrophage polarization to pro-inflammatory M1 and the release of inflammatory factors, and then alleviates inflammatory responses in diabetic atherosclerosis. (4) Ginsenoside Rb1 (Rb1) promotes the activation of stat6 by increasing the secretion of IL-4, prompting macrophages to polarize to M2 and play an anti-inflammatory role. (5) CK promotes the effect of RCT by activating the LXRα and suppresses the amount of cholesterol in cells.
